# SAM-Chlorobi regulon

Organism: Prosthecochloris aestuarii DSM 271
Source: RegPrecise 3
Regulator type: RNA regulatory element
Size: 2 genes in 1 operons
Method: comparative genomics reconstruction; positions are relative to the first gene's start codon

Regulated operons:
Operon metK-achY
  Element: CAGGCATCCCCATTA... at -178 (score 68.1)
  metK (Paes_0808): S-adenosylmethionine synthetase (EC 2.5.1.6)
  achY (Paes_0807): Adenosylhomocysteinase (EC 3.3.1.1)

Biological process: Methionine metabolism
Regulator family: RF01724
Regulog: SAM-Chlorobi - Chlorobiales
